NUMA1: innate immunity interactions
Curated in InnateDB. Organism: Homo sapiens.

- BMI1 physically associates with NUMA1 (physical association). coimmunoprecipitation, epithelial cell, prostate gland, PMID 24457600
- EEB physically associates with NUMA1 (physical association). anti bait coimmunoprecipitation, epithelial cell, prostate gland, PMID 24457600
- RNF2 (RING1B) physically associates with NUMA1 (physical association). anti bait coimmunoprecipitation, epithelial cell, prostate gland, PMID 24457600